MNXR194637: reaction in the MetaNetX namespace

Reaction: 3 reduced [NADPH--hemoprotein reductase] (MNXM1090405) + 3 O2 (MNXM735438) + 5alpha-cholest-7-en-3-one (MNXM741681) = 3 oxidized [NADPH--hemoprotein reductase] (MNXM1090406) + (25S)-Delta7-dafachronate (MNXM731579) + 4 H2O (WATER)
Not balanced or not checked.
Compounds:
- reduced [NADPH--hemoprotein reductase] (MNXM1090405; rheaG:11964)
- O2 (MNXM735438; chebi:15379), O2, charge 0, SMILES O=O
- 5alpha-cholest-7-en-3-one (MNXM741681; chebi:71550), C27H44O, charge 0, SMILES CC(C)CCC[C@@H](C)[C@H]1CC[C@H]2C3=CC[C@H]4CC(=O)CC[C@]4(C)[C@H]3CC[C@]12C
- oxidized [NADPH--hemoprotein reductase] (MNXM1090406; rheaG:11965)
- (25S)-Delta7-dafachronate (MNXM731579; chebi:71542), C27H41O3, charge -1, SMILES C[C@H](CCC[C@H](C)C(=O)[O-])[C@H]1CC[C@H]2C3=CC[C@H]4CC(=O)CC[C@]4(C)[C@H]3CC[C@]12C
- H2O (WATER; mnx:WATER), H2O, charge 0, SMILES [H]O[H]

The same reaction in each source database:
- Rhea 66620: 5alpha-cholest-7-en-3-one + 3 reduced [NADPH--hemoprotein reductase] + 3 O2 = (25S)-Delta7-dafachronate + 3 oxidized [NADPH--hemoprotein reductase] + 4 H2O + 4 H(+)
